probable GMC-type oxidoreductase (PA3710)

Organism: Pseudomonas aeruginosa PAO1
Location: Cytoplasmic Membrane
General function: oxidation-reduction process, alcohol metabolic process
Specific function: choline dehydrogenase activity, oxidoreductase activity, acting on CH-OH group of donors, flavin adenine dinucleotide binding

Gene Ontology:
Function: choline dehydrogenase activity; oxidoreductase activity, acting on CH-OH group of donors; flavin adenine dinucleotide binding
Process: oxidation-reduction process; alcohol metabolic process